GMP biosynthesis via salvage pathway in Vibrio parahaemolyticus serotype O3:K6 (strain RIMD 2210633)

Class: Purine metabolism

Sub-pathway: GMP from guanine
Step 1 of 1: Xanthine-guanine phosphoribosyltransferase, gene gpt (VP0673), UniProt Q87RV3, EC 2.4.2.-, 2.4.2.22
  guanine + 5-phospho-alpha-D-ribose 1-diphosphate => GMP + diphosphate [RHEA:25424]
  xanthine + 5-phospho-alpha-D-ribose 1-diphosphate => XMP + diphosphate [RHEA:10800]
  hypoxanthine + 5-phospho-alpha-D-ribose 1-diphosphate => IMP + diphosphate [RHEA:17973]
  Cofactors: Mg(2+)
  Location: Cell inner membrane; Peripheral membrane protein
  Function: Purine salvage pathway enzyme that catalyzes the transfer of the ribosyl-5-phosphate group from 5-phospho-alpha-D-ribose 1-diphosphate (PRPP) to the N9 position of the 6-oxopurines guanine and xanthine to form the corresponding ribonucleotides GMP (guanosine 5'-monophosphate) and XMP (xanthosine 5'-monophosphate), with the release of PPi. To a lesser extent, also acts on hypoxanthine.
  Evidence for the pathway: by sequence model
